# Srf-Myocd-Msx1 complex
Organism: Rattus norvegicus
Source: CORUM 5.0

Subunits:
- Msx1
- Myocd
- Srf